Deafness, Acquired
Organism: Homo sapiens
Source: DisGeNet, disease

Members (18):
- AK2, BDNF, CACNA1D, CLDN14, ESPN, GJB2, GJB3, JAG1, MITF, OTOF, PAX3, PCDH15, PJVK, POLD1, SERAC1, SLC26A5, SMAD4, TMTC2